Proposed mechanisms underlying TRPV4-mediated activation of NLRP3 and NLRP1 inflammasomes following PISE
TRPV4 is involved in NLRP3 and NLRP1 inflammasomes activation after pilocarpine-induced status epilepticus in mice. Lihan Liu, et al. Cell Mol Life Sci. 2026 Dec;83(1). PMC13187113, F7

Proposed mechanisms underlying TRPV4-mediated activation of NLRP3 and NLRP1 inflammasomes following PISE. Activation of TRPV4 enhances PP2A activity, leading to NLRP3 inflammasome activation, while simultaneously facilitating activation of the TLR4–p38 MAPK signaling pathway, resulting in NLRP1 inflammasome activation. Activation of both NLRP3 and NLRP1 inflammasomes promotes caspase-1 activation, thereby increasing the production of pro-inflammatory mediators and inducing pyroptosis, which together contribute to neuronal damage and the exacerbation of epileptic seizures. In contrast, pharmacological blockade of TRPV4 suppresses these signaling cascades, leading to reduced inflammasome activation and neuronal injury, and contributing to the alleviation of epileptic seizures

Text mining of the figure suggests these Homo sapiens genes: TRPV4, NLRP3, NLRP1
